# Lolitrem J
KEGG compound C20549

Properties:
Formula: C39H51NO8
Exact mass: 661.3615
Mol weight: 661.82

Cross-references:
PubChem: 172232288
ChEBI: 144409
